STMN1: pathway-derived functional interactions
Reactome functional interaction network. Organism: Homo sapiens.

- STMN1 is acted on by [activation] AURKB, MAPK13.
- STMN1 is acted on by [expression control] NFIC, ZBTB7A.